Torres2019 - Contextualized P. pastoris GSMM under glucose growth and various oxygenation levels (BioModels MODEL1910040001): Sugar alcohol and other sugar metabolism
Organism: Komagataella pastoris
11 reactions and 8 genes.

1. xylose reductase, EC 1.1.1.21
   H+ + NADPH + D-Xylose -> NADP + Xylitol  (cytosol)
   Genes: COBRAProtein142 or COBRAProtein106

2. xylitol dehydrogenase (D-xyulose-forming), EC 1.1.1.9
   NAD+ + Xylitol -> H+ + NADH + D-Xylulose  (cytosol)

3. xylulokinase, EC 2.7.1.17
   ATP + D-Xylulose -> H+ + ADP + D-Xylulose 5-phosphate  (cytosol)
   Genes: COBRAProtein976

4. L-rhamnose dehydrogenase
   NAD+ + L-rhamnose <-> H+ + NADH + L-rhamnono-1,4-lactone  (cytosol)
   Genes: COBRAProtein389

5. L-rhamnonic acid lactonase
   H2O + L-rhamnono-1,4-lactone <-> H+ + L-rhamnonate  (cytosol)
   Genes: COBRAProtein1024

6. L-rhamnonate dehydratase
   L-rhamnonate -> H2O + 2-keto-3-deoxy-L-rhamnonate  (cytosol)
   Genes: COBRAProtein1025

7. 2-keto-3-deoxy-L-rhamnonate aldolase, EC 1.1.1.173
   2-keto-3-deoxy-L-rhamnonate -> Pyruvate + L-Lactaldehyde  (cytosol)
   Genes: COBRAProtein1026

8. Ribulose 5-phosphatase, EC 3.1.3.23
   H2O + D-Ribulose 5-phosphate -> Phosphate + D-ribulose  (cytosol)

9. D-arabitol dehydrogenase (D-ribulose-forming), EC 1.1.1.11
   H+ + NADPH + D-ribulose -> NADP + D-Arabitol  (cytosol)
   Genes: COBRAProtein1020

10. D-ribulokinase, EC 2.7.1.47
   ATP + D-ribulose -> H+ + ADP + D-Ribulose 5-phosphate  (cytosol)

11. D-arabitol dehydrogenase (D-ribulose-forming), EC 1.1.1.250
   H+ + NADH + D-ribulose -> NAD+ + D-Arabitol  (cytosol) Closed in the default model.